ZDHHC18 (Homo sapiens): relations recorded in Comparative Toxicogenomics Database
Pathway Commons computed the links between genes from records about chemicals. Many just mean that two genes share a chemical or a treatment in the cited papers.

ZDHHC18 is affected by CGP 52608 [PMID 28238834]; FR900359 [PMID 37730182]; Lactic Acid [PMID 30851411]; N-Nitrosopyrrolidine [PMID 32234424]; Resveratrol [PMID 23557933]; acrylamide [PMID 32763439]; aflatoxin B1 [PMID 22100608, 27153756]; all-trans-retinoic acid [PMID 33167477]; aristolochic acid A [PMID 33212167]; bisphenol A [PMID 21786754, 25181051, 30903817, 31601247]; cadmium atom [PMID 35301059]; caffeine [PMID 35688186]; copper(II) sulfate [PMID 19549813]; cyclosporin A [PMID 19770486, 25562108]; doxorubicin [PMID 29803840]; fulvestrant [PMID 31601247]; nickel sulfate [PMID 16780908]; ozone [PMID 35430440]; paracetamol [PMID 21420995]; urethane [PMID 28818685].
ZDHHC18 is in a complex with RORA.